Redox Control of Microglial Function: Molecular Mechanisms and Functional Significance
Redox Control of Microglial Function: Molecular Mechanisms and Functional Significance. Ana I. Rojo, et al. Antioxid Redox Signal. 2014 Oct 20;21(12):1766-1801. PMC4186766, FIG. 13.

Regulatory mechanisms of NRF2. Under surveillance mode, microglia maintains low NRF2 protein levels by its inhibition by the E3 ligase adapter KEAP1. (A), two NRF2-motifs, ETGE and DLG, interact with a separate Kelch-repeat domain present in the KEAP1 homodimer. KEAP1 and NRF2 interaction is controlled by the redox status of at least three critical cysteine residues of KEAP1 (Cys151, Cys273, and Cys288). High levels of ROS/RNS alter these cysteine residues, enabling NRF2 activation. (B) NRF2 is controlled by signaling cascades that are also profoundly influenced by ROS/RNS concentration. For instance, GSK-3β phosphorylates NRF2 and activates a KEAP1-independent degradation pathway that is dependent of a different E3-ligase named β-TrCP. (C) In addition, NRF2 is modulated by epigenetic mechanisms, including acetylation, CpG island methylation of its promoter region, and miRNA generation. β-TrCP, β-transducin repeat containing E3 ubiquitin protein ligase; GSK-3, glycogen synthase kinase-3; KEAP1, Kelch-like ECH-associated protein 1.
